NFY (NFY(A-B-C) transcription factor)
Signalling relations curated in SPIKE. Organism: Homo sapiens.

Complex with members: NFYA, NFYB, NFYC
Upstream: MYC inhibits (-) NFY by physical interaction, acting on NFYC [Izumi 2001, PMID 11282029]